Reaction: UDP-glucose:N-acylsphingosine D-glucosyltransferase
KEGG reaction R01497

Equation:
UDP-glucose + N-Acylsphingosine <=> UDP + Glucosylceramide

Compounds:
UDP (C00015, C9H14N2O12P2)
UDP-glucose (C00029, C15H24N2O17P2)
N-Acylsphingosine (C00195, C19H36NO3R)
Glucosylceramide (C01190, C25H46NO8R)

Substrate-product pairs:
UDP / UDP-glucose (RC00005)
N-Acylsphingosine / Glucosylceramide (RC00059)

Pathways:
Sphingolipid metabolism (map00600)
Metabolic pathways (map01100)

Modules:
Lactosylceramide biosynthesis (M00066)

Enzymes:
ceramide glucosyltransferase (EC 2.4.1.80)

Orthologs:
ceramide glucosyltransferase (UGCG, K00720): human UGCG

Comment:
Same as: R06275

Cross-references:
RHEA: 12091
